MNXR167688: reaction in the MetaNetX namespace

Reaction: a long-chain fatty acyl-CoA (MNXM146118) [side 1] = a long-chain fatty acyl-CoA (MNXM146118) [side 2]
Mass and charge balanced. Transport between compartments.
Compounds:
- a long-chain fatty acyl-CoA (MNXM146118; chebi:83139), C22H31N7O17P3S*, charge -4, SMILES [*]C(=O)SCCNC(=O)CCNC(=O)[C@H](O)C(C)(C)COP(=O)([O-])OP(=O)([O-])OC[C@H]1O[C@@H](N2C=NC3=C2N=CN=C3N)[C@H](O)[C@@H]1OP(=O)([O-])[O-]

The same reaction in each source database:
- Rhea 39707: a long-chain fatty acyl-CoA(out) = a long-chain fatty acyl-CoA(in)
